# LexA - Various betaproteobacteria

Organism: Various betaproteobacteria
Source: RegPrecise 3
Regulator type: Transcription factor
Regulation mode: repressor
Genomes: Thiobacillus denitrificans (6 genes); Azoarcus sp. EbN1 (4 genes); Dechloromonas aromatica RCB (11 genes); Thauera sp. MZ1T (5 genes)
Most common sites: TACTGTATAAAAATACAGCA, TACTGTATAAATCAACAGTA, TACTGTACGGACATACAGTA, ATGTGTATAAATATACAGCA, TACTGTACAAAAATACAGTC, AACTGTGTGAAAATACAGTA

Regulated gene orthologs, most conserved first:
- imuA (Predicted RecA/RadA recombinase): 4 of 4 genomes (Tbd_0830, ebA3084, Daro_1940, Tmz1t_2298)
- imuB (DNA polymerase-like protein PA0670): 4 of 4 genomes (Tbd_0829, ebA3079, Daro_1941, Tmz1t_2299)
- dnaE2 (DNA polymerase III alpha subunit (EC 2.7.7.7)): 4 of 4 genomes (Tbd_0828, ebA3077, Daro_1942, Tmz1t_1948)
- lexA (SOS-response repressor and protease LexA (EC 3.4.21.88)): 4 of 4 genomes (Tbd_1483, ebA3086, Daro_1939, Tmz1t_2297)
- uvrD (ATP-dependent DNA helicase II): 2 of 4 genomes (Tbd_1306, Tmz1t_0548)
- dnaQ (DNA polymerase III epsilon subunit (EC 2.7.7.7)): 1 of 4 genomes (Tbd_0827)
- ruvA (Holliday junction DNA helicase RuvA): 1 of 4 genomes (Daro_4062)
- yhhT (Putative membrane protein): 1 of 4 genomes (Daro_4061)
- ruvB (Holliday junction DNA helicase RuvB): 1 of 4 genomes (Daro_4060)
- uvrA (Excinuclease ABC subunit A): 1 of 4 genomes (Daro_0473)
- recA (Recombinase A): 1 of 4 genomes (Daro_4152)
- recX (Regulatory protein RecX): 1 of 4 genomes (Daro_4151)
- dinB (DNA polymerase IV (EC 2.7.7.7)): 1 of 4 genomes (Daro_2123)

Biological process: SOS response
Effector: DNA damage
Regulator family: LexA
